A KEGG ortholog group

## Pathways
Ribosome (map03010)

## Functional classification
KEGG Orthology (KO) > Brite Hierarchies > Protein families: genetic information processing > Ribosome
Ribosome > Ribosomal proteins > Mitochondria/ Chloroplast > Large subunit
Ribosomal proteins [br01610.html] > Ribosomal proteins in prokaryotes and eukaryotes

Name of this ortholog: large subunit ribosomal protein L25
KEGG ortholog K17438
Symbol: MRPL25

## Genes in model organisms
Saccharomyces cerevisiae (budding yeast): MRPL25
Schizosaccharomyces pombe (fission yeast): mrpl25

## Cross-references
GO: 0005762

## References
Gan X et al. Tag-mediated isolation of yeast mitochondrial ribosome and mass spectrometric identification of its new components. Eur J Biochem 269:5203-14 (2002) PMID:12392552
